Rps27 (MGI:MGI:1888676)
GO-CAM causal activity model. Organism: Mus musculus.

Annotated activities:
- Rps27 has protein binding; input Npm1 [physical interaction: PMID 15596447]